citronellal
Calyptocephallela gayi, Comparative Toxicogenomics Database, MeSH C108217

Effects on cell and tissue processes:
- [citralva co-treated with citronellal co-treated with geraniol] results in decreased calcium-activated potassium channel activity, in Olfactory Receptor Neurons, Cells, Cultured (PMID 10600760)
- [[citralva co-treated with citronellal co-treated with geraniol] results in increased ligand-gated monoatomic ion channel activity] which results in increased detection of chemical stimulus involved in sensory perception, in Olfactory Receptor Neurons, Cells, Cultured (PMID 10600760)
- [citralva co-treated with citronellal co-treated with geraniol] results in increased ligand-gated monoatomic ion channel activity, in Olfactory Receptor Neurons, Cells, Cultured (PMID 10600760)
- [citralva co-treated with citronellal co-treated with geraniol] results in increased negative regulation of delayed rectifier potassium channel activity, in Olfactory Receptor Neurons, Cells, Cultured (PMID 10600760)
- [[citralva co-treated with citronellal co-treated with geraniol] results in decreased voltage-gated monoatomic ion channel activity] which results in increased negative regulation of monoatomic ion transmembrane transport, in Olfactory Receptor Neurons, Cells, Cultured (PMID 10600760)
- [citralva co-treated with citronellal co-treated with geraniol] results in increased negative regulation of voltage-gated calcium channel activity, in Olfactory Receptor Neurons, Cells, Cultured (PMID 10600760)
- [citralva co-treated with citronellal co-treated with geraniol] results in increased negative regulation of voltage-gated sodium channel activity, in Olfactory Receptor Neurons, Cells, Cultured (PMID 10600760)
- [citralva co-treated with citronellal co-treated with geraniol] results in decreased voltage-gated monoatomic ion channel activity, in Olfactory Receptor Neurons, Cells, Cultured (PMID 10600760)
